Organism: Cutibacterium acnes (strain DSM 16379 / KPA171202) (Propionibacterium acnes)

Sub-pathway: S-adenosyl-L-methionine from L-methionine
Step 1 of 1: S-adenosylmethionine synthase, gene metK (PPA1193), UniProt Q6A8H3, EC 2.5.1.6
  L-methionine + ATP + H2O = S-adenosyl-L-methionine + phosphate + diphosphate [RHEA:21080]
  Cofactors: Mg(2+), K(+)
  Location: Cytoplasm
  Evidence for the pathway: by sequence model

Pathway: S-adenosyl-L-methionine biosynthesis (amino-acid biosynthesis) in Cutibacterium acnes (strain DSM 16379 / KPA171202) (Propionibacterium acnes).
